Cftr (MGI:MGI:88388)
Organism: Mus musculus
Type: Gene Ontology causal activity model

Annotated activities:
- Cftr acts causally upstream of or within cholesterol transport [mutant phenotype: PMID 17085523]
- Cftr acts causally upstream of or within chloride transport (occurs in pancreas; occurs in pancreatic ductal cell) [genetic interaction: PMID 19033647]
- Cftr acts causally upstream of or within cholesterol biosynthetic process [mutant phenotype: PMID 17085523]
Other statements:
- Cftr (located in apical plasma membrane) [direct assay: PMID 16537650]